Aspartic Acid
Mus musculus, Comparative Toxicogenomics Database, MeSH D001224

Interactions in context:
- SRR protein affects the abundance of Aspartic Acid (PMID 27387750)
- SRR protein results in increased metabolism of Aspartic Acid (PMID 27387750)
- [SRR protein results in increased metabolism of Aspartic Acid] which results in increased abundance of D-Aspartic Acid (PMID 27387750)

Effects on cell and tissue processes:
- [methylone affects amino acid biosynthetic process] which results in increased abundance of Aspartic Acid, in Hepatocytes, Cells, Cultured (PMID 31494693)
- [Diethylhexyl Phthalate affects amino acid metabolic process] which results in decreased abundance of Aspartic Acid, in Serum (PMID 26630026)
- [Doxorubicin affects amino acid metabolic process] which results in increased abundance of Aspartic Acid, in Heart (PMID 36100043)
- [[Glucose co-treated with imeglimin] affects amino acid metabolic process] which results in increased abundance of Aspartic Acid, in Islets of Langerhans (PMID 40638403)
- [Podophyllotoxin affects amino acid metabolic process] which results in decreased abundance of Aspartic Acid, in Heart (PMID 39706312)
- [Tetrachlorodibenzodioxin affects amino acid metabolic process] which results in increased abundance of Aspartic Acid, in Serum (PMID 38013089)
- [[Vehicle Emissions results in increased abundance of Particulate Matter] which affects amino acid metabolic process] which results in increased abundance of Aspartic Acid, in Myocytes, Cardiac, Cell Line (PMID 36246901)
- [Cisplatin affects aspartate metabolic process] which results in decreased abundance of Aspartic Acid, in Serum (PMID 36100043)
- [Doxorubicin affects aspartate metabolic process] which results in increased abundance of Aspartic Acid, in Kidney (PMID 36100043)
- [Doxorubicin affects aspartate metabolic process] which results in increased abundance of Aspartic Acid, in Lung (PMID 36100043)
- [Endosulfan affects aspartate metabolic process] which results in decreased abundance of Aspartic Acid, in Serum (PMID 30502743)
- [endosulfan sulfate affects aspartate metabolic process] which results in decreased abundance of Aspartic Acid, in Serum (PMID 30502743)
- [2-chloroethyl ethyl sulfide affects metabolic process] which results in increased abundance of Aspartic Acid, in Plasma (PMID 34534560)
- 6-Cyano-7-nitroquinoxaline-2,3-dione inhibits the reaction [Aspartic Acid results in increased neuronal signal transduction], in Substantia Nigra, Dopaminergic Neurons (PMID 26707656)
- 7-(hydroxyimino)cyclopropan(b)chromen-1a-carbxoylic acid ethyl ester inhibits the reaction [Aspartic Acid results in increased neuronal signal transduction], in Substantia Nigra, Dopaminergic Neurons (PMID 26707656)
- Aspartic Acid results in increased neuronal signal transduction, in Substantia Nigra, Dopaminergic Neurons (PMID 26707656)
- DDO protein affects the reaction [Aspartic Acid results in increased neuronal signal transduction], in Substantia Nigra, Dopaminergic Neurons (PMID 26707656)
- Dizocilpine Maleate inhibits the reaction [Aspartic Acid results in increased neuronal signal transduction], in Substantia Nigra, Dopaminergic Neurons (PMID 26707656)
